A compound

Properties
Formula: C23H41O6P
Exact mass: 444.2641
Mol weight: 444.54

Reactions
Geranylgeranyl diphosphate + sn-Glycerol 1-phosphate <=> Diphosphate + this compound (R04158, EC 2.5.1.41)
Geranylgeranyl diphosphate + this compound <=> Diphosphate + 2,3-Bis-(O-geranylgeranyl)-sn-glycerol 1-phosphate (R04520, EC 2.5.1.42)

Pathways
Glycerophospholipid metabolism (map00564)
Biosynthesis of secondary metabolites (map01110)

Classification
Lipids > GP  Glycerophospholipids > GP10 Glycerophosphates > GP1006 Monoalkylglycerophosphates

This compound is 3-(O-Geranylgeranyl)-sn-glycerol 1-phosphate.
KEGG compound C04590

Cross-references
PubChem: 7189
LIPIDMAPS: LMGP10060002
NIKKAJI: J548.475H
